Candidate Homo sapiens genes, from OCR of the figure and alias matching: LRP6, LRP5, APC, GSK3B, CTNNB1, CCND1, TEF, NLK

Caption: Wnt/β-catenin signaling pathway. (a) Without ligands, the Axin/adenomatous polyposis coli (APC)/glycogen synthase kinase-3β (GSK-3β) complex phosphorylates β-catenin. Then β-catenin is ubiquitinated and degraded. In nucleus, Groucho/histone deacetylase (HDAC) and C-terminal binding protein (CtBP) bind to the Tcf/Lef complex and suppresses transcription. Nemo-like kinase (NLK) inhibits binding of the Tcf/Lef complex to the promoter region. Duplin and inhibitor of β-catenin and TCF-4 (ICAT) inhibit binding of β-catenin and the Tcf/Lef complex. (b) When Wnt binds to the Frizzled (Frz)/low-density lipoprotein receptor-related protein (LRP)5·6 receptor complex, phosphorylation and ubiquitination of β-catenin are inhibited and β-catenin is stabilized. Then β-catenin is transported to nucleus and binds to the Tcf/Lef complex and activates transcription of target genes. CREB binding protein (CBP)/p300 is a histone acetyl transferase and activates transcription. Pygopus/Lgs stabilizes β-catenin. Dkk, Dickkopf; SFRP, secreted Frizzled-related protein.
Paper: Intracellular signals of lung cancer cells as possible therapeutic targets. Kiyomichi Tanaka, et al. Cancer Sci. 2015 May;106(5):489-496. PMC4452148, Fig 3
Pathway figure: Wnt/Beta-catenin signaling pathway
